MNXR153775: UDPglucose:1,2-diacylglycerol 3-beta-D-glucosyltransferase (n-C18 1)

Reaction: 3-D-glucosyl-1,2-Diacylglycerol (n-C18 1) + UDP = UDP-alpha-D-glucose + 1,2-Diacyl-sn-glycerol (dioctadec-11-enoyl, n-C18:1)
Not balanced or not checked.

The same reaction in each source database:
- BiGG 12MGDG181 (UDPglucose:1,2-diacylglycerol 3-beta-D-glucosyltransferase (n-C18 1)): H+ + UDP C9H11N2O12P2 + 3-D-glucosyl-1,2-Diacylglycerol (n-C18 1) = 1,2-Diacyl-sn-glycerol (dioctadec-11-enoyl, n-C18:1) + UDPglucose
